Data on one enzyme class from the literature (BRENDA)

Natural substrates and products:
- 4-aminobutanoate is also accepted as amino donor, reaction of EC 2.6.1.19. No donors: glycine, alanine, taurine, ornithine, spermine, spermidine, putrescine. Very poor acceptors: pyruvate, glyoxylate, oxaloacetate, phenylpyruvate; Rattus norvegicus [Fujimoto 1986]
- 5-aminopentanoate + 2-oxoglutarate -> L-glutamate + 5-oxopentanoate; Rattus norvegicus [Fujimoto 1986]
- 6-aminohexanoate + 2-oxoglutarate -> L-glutamate + 6-oxohexanoate; Rattus norvegicus [Fujimoto 1986]
- beta-alanine + 2-oxoglutarate -> 3-oxopropanoate + L-glutamate; Rattus norvegicus, Ureibacillus massiliensis [Fujimoto 1986, Yin 2019]
- L-2-aminoisobutanoate + 2-oxoglutarate -> 2-oxoisobutanoate + L-glutamate; Rattus norvegicus [Fujimoto 1986]

Substrates and products:
- enzyme catalyzes transamination of omega-amino acids including taurine and hypotaurine. beta-Alanine and DL-beta-aminoisobutanoate serve as a good amino donors, 2-oxoglutarate is the only amino acceptor, pyruvate and oxalacetate are inactive; Streptomyces griseus, Streptomyces griseus IF0 3102 [Yonaha 1985]
- 4-aminobutanoate + 2-oxoglutarate -> 4-oxobutanoate + L-glutamate; Streptomyces griseus, Streptomyces griseus IF0 3102 [Yonaha 1985]
- beta-alanine + 2-oxoglutarate -> 3-oxopropanoate + L-glutamate; Streptomyces griseus, Streptomyces griseus IF0 3102 [Yonaha 1985]
- beta-alanine + 2-oxoglutarate <=> 3-oxopropanoate + L-glutamate; Ureibacillus massiliensis [Yin 2019]
- beta-alanine + oxaloacetate <=> 3-oxopropanoate + ?; Ureibacillus massiliensis [Yin 2019]
- beta-alanine + pyruvate <=> 3-oxopropanoate + L-alanine; Ureibacillus massiliensis [Yin 2019]
- DL-2-aminoisobutanoate + 2-oxoglutarate -> 2-oxoisobutanoate + L-glutamate; Streptomyces griseus, Streptomyces griseus IF0 3102 [Yonaha 1985]
- hypotaurine + 2-oxoglutarate -> ? + L-glutamate; Streptomyces griseus, Streptomyces griseus IF0 3102 [Yonaha 1985]
- taurine + 2-oxoglutarate -> ? + L-glutamate; Streptomyces griseus [Yonaha 1985]
- taurine + 2-oxoglutarate <=> ? + L-glutamate; Ureibacillus massiliensis [Yin 2019]

Cofactors:
- pyridoxal 5'-phosphate (4 mol/mol of enzyme); Streptomyces griseus [Yonaha 1985]

Inhibitors (-):
- alpha-fluoro-beta-alanine (strong inhibition); Streptomyces griseus [Yonaha 1985]
- DL-gabaculine (strong inhibition); Streptomyces griseus [Yonaha 1985]
- HgCl2 (strong inhibition); Streptomyces griseus [Yonaha 1985]

KM:
- 1 mM for 2-oxoglutarate (pH 8.8, 37°C); Rattus norvegicus [Fujimoto 1986]
- 12 mM for taurine (cosubstrate 2-oxoglutarate, pH 8, temperature not specified in the publication); Ureibacillus massiliensis [Yin 2019]
- 2.3 mM for beta-Alanine (pH 8, temperature not specified in the publication); Ureibacillus massiliensis [Yin 2019]
- 3.3 mM for 2-oxoglutarate (pH 8, temperature not specified in the publication); Ureibacillus massiliensis [Yin 2019]
- 46 mM for pyruvate (cosubstrate beta-alanine, pH 8, temperature not specified in the publication); Ureibacillus massiliensis [Yin 2019]
- 6.3 mM for beta-Alanine (pH 8.8, 37°C); Rattus norvegicus [Fujimoto 1986]
- 8 mM for beta-Alanine (pH not specified in the publication, temperature not specified in the publication); Streptomyces griseus [Yonaha 1985]

kcat:
- 0.51 s-1 for taurine (cosubstrate 2-oxoglutarate, pH 8, temperature not specified in the publication); Ureibacillus massiliensis [Yin 2019]
- 1.25 s-1 for pyruvate (cosubstrate beta-alanine, pH 8, temperature not specified in the publication); Ureibacillus massiliensis [Yin 2019]
- 5.6 s-1 for 2-oxoglutarate (pH 8, temperature not specified in the publication); Ureibacillus massiliensis [Yin 2019]
- 5.6 s-1 for beta-Alanine (pH 8, temperature not specified in the publication); Ureibacillus massiliensis [Yin 2019]

kcat/KM:
- 0.027 mM-1 s-1 for pyruvate (cosubstrate beta-alanine, pH 8, temperature not specified in the publication); Ureibacillus massiliensis [Yin 2019]
- 0.041 mM-1 s-1 for taurine (cosubstrate 2-oxoglutarate, pH 8, temperature not specified in the publication); Ureibacillus massiliensis [Yin 2019]
- 1.7 mM-1 s-1 for 2-oxoglutarate (pH 8, temperature not specified in the publication); Ureibacillus massiliensis [Yin 2019]
- 2.4 mM-1 s-1 for beta-Alanine (pH 8, temperature not specified in the publication); Ureibacillus massiliensis [Yin 2019]

Specific activity:
- 0.408 µmol/min/mg (pH 8.8, 37°C); Rattus norvegicus [Fujimoto 1986]

Function:
- physiological function (beta-alanine:2-oxoglutarate aminotransferase PydD and NAD(P)H-dependent malonic semialdehyde reductase PydE together convert beta-alanine into 3-hydroxypropionate and generated glutamate, thereby making the second nitrogen from the pyrimidine ring available for assimilation); Ureibacillus massiliensis [Yin 2019]
- physiological function (the liver enzyme transaminates from beta-alanine to 2-oxoglutaric acid, while the brain enzyme transaminates from gamma-aminobutyric acid, reaction of EC 2.6.1.19. beta-Alanine aminotransferase activity in regenerating rat liver is lower than that in control rat liver); Rattus norvegicus [Fujimoto 1986]

Source tissue:
- liver (activity in regenerating rat liver is lower than that in control rat liver, activity is low in newborn rat liver and increases about 5fold, reaching the level observed in adult rat liver); Rattus norvegicus [Fujimoto 1986]

Subunits:
- dimer (2 * 56000, SDS-PAGE); Rattus norvegicus [Fujimoto 1986]
- tetramer (4 * 51000, SDS-PAGE); Streptomyces griseus [Yonaha 1985]

Molecular weight:
- 105000 Da (gel filtration); Rattus norvegicus [Fujimoto 1986]
- 185000 Da (gel filtration); Streptomyces griseus [Yonaha 1985]

pH optimum:
- 8; Ureibacillus massiliensis [Yin 2019]
- 9-9.2; Rattus norvegicus [Fujimoto 1986]

Enzyme: EC 2.6.1.120: beta-alanine—2-oxoglutarate transaminase.
BRENDA pathways: alanine metabolism; glutamate and glutamine metabolism; lysine metabolism
KEGG pathways: Alanine, aspartate and glutamate metabolism; Butanoate metabolism; Lysine degradation; Microbial metabolism in diverse environments; Propanoate metabolism; beta-Alanine metabolism
MetaCyc pathways: 4-aminobutanoate degradation I; 4-aminobutanoate degradation II; 4-aminobutanoate degradation III; 4-aminobutanoate degradation V; GABA shunt I; GABA shunt II; L-lysine degradation I; L-lysine degradation III; L-lysine degradation IV; L-lysine degradation X; beta-alanine biosynthesis II; beta-alanine degradation I; beta-alanine degradation II; beta-alanine degradation III; nicotine degradation I (pyridine pathway); nylon-6 oligomer degradation
Protein:
- Rattus norvegicus, Streptomyces griseus, Streptomyces griseus IF0 3102, Ureibacillus massiliensis [Fujimoto 1986, Yonaha 1985, Yin 2019]
Names used:
- pydD; Ureibacillus massiliensis [Yin 2019]

References:
[Fujimoto 1986] Fujimoto, S.; Mizutani, N.; Mizota, C.; Tamaki, N. The level of beta-alanine aminotransferase activity in regenerating and differentiating rat liver (1986), Biochim. Biophys. Acta, 882, 106-112 .
[Yonaha 1985] Yonaha, K.; Suzuki, K.; Toyama, S. Streptomyces beta-alanine alpha-ketoglutarate aminotransferase, a novel omega-amino acid transaminase. Purification, crystallization, and enzymologic properties (1985), J. Biol. Chem., 260, 3265-3268 .
[Yin 2019] Yin, J.; Wei, Y.; Liu, D.; Hu, Y.; Lu, Q.; Ang, E.L.; Zhao, H.; Zhang, Y. An extended bacterial reductive pyrimidine degradation pathway that enables nitrogen release from beta-alanine (2019), J. Biol. Chem., 294, 15662-15671 .